ADGRA3
Organism: Homo sapiens
Protein name: Adhesion G protein-coupled receptor A3

Receptors in cell-cell communication lists:
1. SIGLEC10 (Sialic acid-binding Ig-like lectin 10): listed by Cellinker (via LIANA)